Relations between molecules in a Homo sapiens pathway from PathBank.
These relations were computed from reaction records, so a cited paper may support only one of the underlying steps.

- CDO1 catalyses a step that precedes the step catalysed by GOT1 [PMID 3346220, 14514920, 17135237].
- CTH catalyses a step that precedes the step catalysed by CARS1 [PMID 10212249, 11347887, 19261609]; CDO1 [PMID 10212249, 10727430, 14514920, 15189131, 17135237, 19261609]; GCLC, GCLM [PMID 7826375, 9675072, 10212249, 10515893, 10727430, 10733484 and 3 more]; GOT1 [PMID 7113743, 10212249, 10727430, 15189131, 19261609, 23600844 and 1 more]; LDHA [PMID 10108, 21765, 6461656, 10727430, 11276087, 15189131 and 2 more].
- CTNS catalyses a step that precedes the step catalysed by GCLC, GCLM.
- GOT1 catalyses a step that precedes the step catalysed by CARS1, CTH; CDO1 [PMID 7113743, 14514920, 15189131]; GCLC, GCLM [PMID 2225456, 2241899, 3346220, 6930651, 7113743, 7460273 and 10 more]; MPST [PMID 4828222, 7113743, 15189131, 16107337].
- LDHA catalyses a step that precedes the step catalysed by GOT1 [PMID 7054184, 7113743, 15189131]; MPST [PMID 4828222, 7054184].
- MPST catalyses a step that precedes the step catalysed by LDHA [PMID 2440048, 4828222, 11276087, 11377399, 15240094, 16107337].
- 3-Mercaptolactic acid is consumed under control of LDHA.
- 3-Mercapto-lactic acid is consumed under control of LDHA [PMID 7054184].
- ATP is consumed under control of GCLC, GCLM.
- L-glutamic acid is consumed under control of GCLC, GCLM, GOT1.
- 3-mercaptopyruvic acid is consumed under control of GOT1; MPST [PMID 3526995, 10506943, 18855522, 18872649, 19605461, 19625201 and 9 more].
- cyanide is consumed under control of MPST.
- L-cysteine is consumed under control of CARS1, CTH, GCLC, GCLM; CDO1 [PMID 14514920]; GOT1 [PMID 7113743, 15189131].
- Each of 2-oxoglutaric acid, L-cysteine-S-dioxide is consumed under control of GOT1.
- Each of 3-Mercaptolactic acid, 3-Mercapto-lactic acid is used to produce 3-mercaptopyruvic acid.
- ATP is used to produce ADP, L-gamma-glutamyl-L-cysteine, phosphoric acid.
- L-glutamic acid is used to produce 2-oxoglutaric acid, ADP, L-cysteine, L-gamma-glutamyl-L-cysteine, phosphoric acid.
- 3-mercaptopyruvic acid is used to produce 2-oxoglutaric acid, L-cysteine, pyruvic acid; thiocyanate [PMID 3526995, 10506943, 18872649, 19625201, 20705081, 21285466 and 3 more].
- 3-sulfinylpyruvic acid is used to produce pyruvic acid, sulfite.
- cyanide is used to produce pyruvic acid, thiocyanate.
- L-cysteine is used to produce 3-mercaptopyruvic acid, ADP, L-cysteine-S-dioxide, L-gamma-glutamyl-L-cysteine, L-glutamic acid, ammonia, hydrogen sulfide, phosphoric acid, pyruvic acid; adenosine 5'-monophosphate [PMID 911815, 1874447, 1998498, 2176490, 2785919, 3170595 and 23 more].
- 2-oxoglutaric acid is used to produce 3-mercaptopyruvic acid, 3-sulfinylpyruvic acid, L-glutamic acid.
- L-cysteine-S-dioxide is used to produce 3-sulfinylpyruvic acid, L-glutamic acid.
- CARS1 controls production of adenosine 5'-monophosphate.
- CDO1 controls production of L-cysteine-S-dioxide.
- CTH controls production of ammonia [PMID 6456763, 10212249, 11578145, 16037612, 16444005, 17451884 and 2 more]; hydrogen sulfide [PMID 18029544, 19261609, 23600844]; pyruvic acid.
- Each of GCLC, GCLM controls production of ADP, L-gamma-glutamyl-L-cysteine, phosphoric acid.
- GOT1 controls production of 2-oxoglutaric acid, 3-mercaptopyruvic acid, L-glutamic acid; 3-sulfinylpyruvic acid [PMID 3346220]; L-cysteine [PMID 7113743, 15189131].
- LDHA controls production of 3-mercaptopyruvic acid.
- MPST controls production of thiocyanate [PMID 3526995, 4828222, 10506943, 12871026, 18872649, 19625201 and 6 more]; pyruvic acid.
- ATP reacts with L-cysteine, L-glutamic acid.
- L-glutamic acid reacts with 3-mercaptopyruvic acid, L-cysteine.
- 3-mercaptopyruvic acid reacts with cyanide.
- L-cysteine reacts with 2-oxoglutaric acid.
- 2-oxoglutaric acid reacts with L-cysteine-S-dioxide.
- CTNS controls transport of the chemical L-cysteine.
- Found in complexes with one another: GCLC, GCLM [PMID 9675072, 9841880, 14681455, 21657237].

Genes (9): CARS1, CDO1, CTH, CTNS, GCLC, GCLM, GOT1, LDHA, MPST
Small molecules (19): 2-oxoglutaric acid; 3-Mercapto-lactic acid; 3-Mercaptolactic acid; 3-mercaptopyruvic acid; 3-sulfinylpyruvic acid; ADP; ATP; L-cysteine; L-cysteine-S-dioxide; L-gamma-glutamyl-L-cysteine; L-glutamic acid; adenosine 5'-monophosphate; ammonia; cyanide; hydrogen sulfide; phosphoric acid; pyruvic acid; sulfite; thiocyanate

Pathway: Cysteine Metabolism